Pathway figure: Expression of Physaria longchain acyl-CoA synthetases and hydroxy fatty acid accumulation in transgenic Arabidopsis
Paper: Expression of Physaria longchain acyl-CoA synthetases and hydroxy fatty acid accumulation in transgenic Arabidopsis. Jesse D. Bengtsson, et al. J Plant Physiol. ;274:153717-153717. PMC9494924, F1
Automatic matches of the figure's words to Homo sapiens gene names (unchecked): PPAT, GPAM, LPA, PLA2G1B, PLA2G2A, PLA2G6, PLA2G3, PLA2G5, PLA2G7, PLA2G10, PLA2G12A, PLA2G12B, PLA2G2C, PLA2G2D, PLA2G2E, PLA2G2F, PLA2G4A, PLA2G4C, PLA2G4D, ACSL1, REG3A, ASAP2, MRPS30, PAPOLA, PDAP1, TUSC2, ASAP1, DGAT1, TMED7, LINC01194

Caption: The pathway for HFA incorporation into triacylglycerol (TAG). Following synthesis of HFA from 18:1 esterified on phosphatidylcholine (PC) by the FAH12 hydroxylase, HFA is released by phospholipase A2 (PLA2). A longchain acyl-CoA synthetase (LACS) is then necessary to synthesize HFA-CoA as the substrate for the three acyltransferases of TAG synthesis. See text for details. Abbreviations: DGAT, diacylglycerol acyltransferase; GPAT, glycerol-3-phosphate acyltransferase 9; LPAT, lysophosphatidic acid acyltransferase; PAP, phosphatidic acid phosphatase.
